Protein patched homolog 1 (PTCH1) (Protein patched homolog 1, PTCH1, UniProt Q13635)

Organism: Homo sapiens

Reactions it takes part in:
Sonic hedgehog protein (SHH) => Protein patched homolog 1 (PTCH1)

Function:
Acts as a receptor for sonic hedgehog (SHH), indian hedgehog (IHH) and desert hedgehog (DHH). Associates with the smoothened protein (SMO) to transduce the hedgehog's proteins signal. Seems to have a tumor suppressor function, as inactivation of this protein is probably a necessary, if not sufficient step for tumorigenesis.